Relations of Homo sapiens RPS3P3 in Comparative Toxicogenomics Database, through Pathway Commons

RPS3P3 is affected by chloropicrin [PMID 26352163]; temozolomide [PMID 31758290].